Thr_leader - Vibrionales
Vibrionales, RegPrecise 3

Biological process: Threonine biosynthesis
Regulator family: RF00506
Regulator type: RNA regulatory element
Genomes: Vibrio vulnificus CMCP6 (3 genes); Vibrio parahaemolyticus RIMD 2210633 (3 genes); Vibrio cholerae O1 biovar eltor str. N16961 (3 genes); Photobacterium profundum SS9 (3 genes); Vibrio fischeri ES114 (3 genes); Vibrio angustum S14 (3 genes); Vibrio salmonicida LFI1238 (3 genes); Vibrio shilonii AK1 (3 genes); Vibrio splendidus LGP32 (3 genes); Vibrio harveyi ATCC BAA-1116 (3 genes)

Regulated gene orthologs, most conserved first:
- thrA (Aspartokinase (EC 2.7.2.4) / Homoserine dehydrogenase (EC 1.1.1.3)): 10 of 10 genomes (VV1_0545, VP0494, VC2364, PBPRA0552, VF_2118, VAS14_07699, VSAL_I2556, VSAK1_14022, VS_0483, VIBHAR_00939)
- thrB (Homoserine kinase (EC 2.7.1.39)): 10 of 10 genomes (VV1_0544, VP0495, VC2363, PBPRA0553, VF_2117, VAS14_07694, VSAL_I2555, VSAK1_14027, VS_0484, VIBHAR_00940)
- thrC (Threonine synthase (EC 4.2.3.1)): 10 of 10 genomes (VV1_0543, VP0496, VC2362, PBPRA0554, VF_2116, VAS14_07689, VSAL_I2554, VSAK1_14032, VS_0485, VIBHAR_00941)
